# SLC12A2
Organism: Homo sapiens

Complexes listed under this subunit:
- SLC12A2 x2 [PDB; PDB:7s1y, PDB:7n3n, PDB:9c0g, PDB:7mxo, PDB:7s1x, PDB:7smp, PDB:7d10, PDB:7zgo]